Ginkgo biloba extract
Rattus norvegicus, Comparative Toxicogenomics Database, MeSH C063170

Ginkgo biloba extract results in increased expression of mRNA:
- Col1a1, Sp7 (PMID 19356626)
- Cyp1a2, Cyp3a23-3a1 (PMID 18421621)
- mt-Nd1 (PMID 11958534)

Ginkgo biloba extract affects the expression of protein:
- Alb, Gpt (PMID 28564578)

Ginkgo biloba extract results in increased expression of protein:
- Cyp2b1, Cyp2b2 (PMID 18175944)

Interactions in context:
- Ginkgo biloba extract inhibits the reaction [Doxorubicin results in increased expression of BAD protein] (PMID 18632596)
- Ginkgo biloba extract inhibits the reaction [3-nitropropionic acid results in increased expression of BAX mRNA] (PMID 21827809)
- Ginkgo biloba extract inhibits the reaction [Doxorubicin results in increased expression of BAX protein] (PMID 18632596)
- Ginkgo biloba extract inhibits the reaction [Doxorubicin results in decreased expression of BCL2 protein] (PMID 18632596)
- Ginkgo biloba extract inhibits the reaction [3-nitropropionic acid results in decreased expression of BCL2L1 mRNA] (PMID 21827809)
- Ginkgo biloba extract inhibits the reaction [Doxorubicin results in decreased expression of BCL2L1 protein] (PMID 18632596)
- Ginkgo biloba extract inhibits the reaction [endotoxin, Escherichia coli results in decreased activity of CAT protein] (PMID 15669049)
- Ginkgo biloba extract promotes the reaction [Vitamin E inhibits the reaction [endotoxin, Escherichia coli results in decreased activity of CAT protein]] (PMID 15669049)
- Vitamin E promotes the reaction [Ginkgo biloba extract inhibits the reaction [endotoxin, Escherichia coli results in decreased activity of CAT protein]] (PMID 15669049)
- Ginkgo biloba extract results in increased expression of and results in increased activity of CYP1A2 protein (PMID 18421621)
- Ginkgo biloba extract results in increased expression of and results in increased activity of CYP2E1 protein (PMID 18421621)
- Ginkgo biloba extract results in increased expression of and results in increased activity of CYP3A23-3A1 protein (PMID 18421621)
- Ginkgo biloba extract inhibits the reaction [3-nitropropionic acid results in increased expression of GAPDH mRNA] (PMID 21827809)
- Ginkgo biloba extract inhibits the reaction [sodium arsenite results in increased activity of GPT protein] (PMID 34251737)
- Ginkgo biloba extract inhibits the reaction [sodium arsenite results in increased expression of IL10 protein] (PMID 34251737)
- Ginkgo biloba extract inhibits the reaction [sodium arsenite results in increased expression of IL17A protein] (PMID 34251737)
- Ginkgo biloba extract inhibits the reaction [sodium arsenite results in increased expression of IL6 protein] (PMID 34251737)
- Ginkgo biloba extract inhibits the reaction [sodium arsenite results in increased expression of MYD88 mRNA] (PMID 34251737)
- Ginkgo biloba extract inhibits the reaction [sodium arsenite results in increased expression of MYD88 protein] (PMID 34251737)
- Ginkgo biloba extract inhibits the reaction [sodium arsenite results in increased expression of NFKB1 mRNA] (PMID 34251737)
- Ginkgo biloba extract inhibits the reaction [sodium arsenite results in increased expression of NFKB1 protein] (PMID 34251737)
- Ginkgo biloba extract inhibits the reaction [sodium arsenite results in increased expression of and results in increased phosphorylation of RELA protein] (PMID 34251737)
- Ginkgo biloba extract inhibits the reaction [sodium arsenite results in increased expression of RELA mRNA] (PMID 34251737)
- Ginkgo biloba extract inhibits the reaction [sodium arsenite results in increased expression of TGFB1 protein] (PMID 34251737)
- Ginkgo biloba extract inhibits the reaction [sodium arsenite results in increased expression of TLR4 mRNA] (PMID 34251737)
- Ginkgo biloba extract inhibits the reaction [sodium arsenite results in increased expression of TLR4 protein] (PMID 34251737)
- Ginkgo biloba extract inhibits the reaction [Doxorubicin results in increased expression of TP53 mRNA] (PMID 18632596)

Effects on cell and tissue processes:
- Ginkgo biloba extract results in decreased aerobic electron transport chain, in PC12 Cells (PMID 11958534)
- Ginkgo biloba extract inhibits the reaction [sodium arsenite results in decreased cholinesterase activity], in Serum (PMID 34251737)
- Ginkgo biloba extract inhibits the reaction [endotoxin, Escherichia coli results in decreased glutathione peroxidase activity], in Kidney (PMID 15669049)
- Ginkgo biloba extract promotes the reaction [Vitamin E inhibits the reaction [endotoxin, Escherichia coli results in decreased glutathione peroxidase activity]], in Kidney (PMID 15669049)
- Vitamin E promotes the reaction [Ginkgo biloba extract inhibits the reaction [endotoxin, Escherichia coli results in decreased glutathione peroxidase activity]], in Kidney (PMID 15669049)
- Ginkgo biloba extract inhibits the reaction [endotoxin, Escherichia coli results in increased lipid catabolic process], in Blood (PMID 15669049)
- Ginkgo biloba extract inhibits the reaction [endotoxin, Escherichia coli results in increased lipid catabolic process], in Kidney (PMID 15669049)
- Ginkgo biloba extract promotes the reaction [Vitamin E inhibits the reaction [endotoxin, Escherichia coli results in increased lipid catabolic process]], in Blood (PMID 15669049)
- Ginkgo biloba extract promotes the reaction [Vitamin E inhibits the reaction [endotoxin, Escherichia coli results in increased lipid catabolic process]], in Kidney (PMID 15669049)
- Vitamin E promotes the reaction [Ginkgo biloba extract inhibits the reaction [endotoxin, Escherichia coli results in increased lipid catabolic process]], in Blood (PMID 15669049)
- Vitamin E promotes the reaction [Ginkgo biloba extract inhibits the reaction [endotoxin, Escherichia coli results in increased lipid catabolic process]], in Kidney (PMID 15669049)
- Ginkgo biloba extract inhibits the reaction [sodium arsenite affects regulation of T-helper 17 type immune response], in Blood Cells (PMID 34251737)
- Ginkgo biloba extract inhibits the reaction [endotoxin, Escherichia coli results in decreased superoxide dismutase activity], in Kidney (PMID 15669049)
- Ginkgo biloba extract promotes the reaction [Vitamin E inhibits the reaction [endotoxin, Escherichia coli results in decreased superoxide dismutase activity]], in Kidney (PMID 15669049)
- Vitamin E promotes the reaction [Ginkgo biloba extract inhibits the reaction [endotoxin, Escherichia coli results in decreased superoxide dismutase activity]], in Kidney (PMID 15669049)
